S-adenosyl-L-methionine biosynthesis in Burkholderia mallei (strain ATCC 23344)

Class: Amino-acid biosynthesis

Sub-pathway: S-adenosyl-L-methionine from L-methionine
Step 1 of 1: S-adenosylmethionine synthase, gene metK (BMA3262), UniProt Q62EZ1, EC 2.5.1.6
  L-methionine + ATP + H2O = S-adenosyl-L-methionine + phosphate + diphosphate [RHEA:21080]
  Cofactors: Mg(2+), K(+)
  Location: Cytoplasm
  Function: Catalyzes the formation of S-adenosylmethionine (AdoMet) from methionine and ATP. The overall synthetic reaction is composed of two sequential steps, AdoMet formation and the subsequent tripolyphosphate hydrolysis which occurs prior to release of AdoMet from the enzyme.
  Evidence for the pathway: by sequence model
